Plant engineering strategies applied to increase plant products
Navigating the challenges of engineering composite specialized metabolite pathways in plants. Sachin A. Gharat, et al. Plant J. 2025 Mar 16;121(6). PMC11910955, F2

Schematic representation of plant engineering strategies applied to increase plant products.(A) Substrate (yellow triangle) undergoes sequential enzyme‐catalyzed reactions (E1–E8) to yield a final product (red rectangle) through pathway intermediates (a–g). Strategies to increase product yield include: (1) Eliminating pathway bottlenecks by enhancing substrate availability and expression of rate‐limiting enzymes. (2) Increasing enzyme efficiency by controlling the level of transcription factors and regulatory elements (e.g., promoters/enhancers). (3) Suppressing competing pathways (enzyme E9) to avoid the production of undesired products (black‐filled circle). (4) Enhancing enzyme activity, substrate specificity, stability, and adaptability to the host by amino acid site mutagenesis (native enzyme E8, light teal blue; engineered enzyme E8, pale green). (5) Controlling the toxicity of products and/or intermediates to reduce the burden on host cells or toxic effects. (6) Engineering transporters to uptake or efflux pathway intermediates or products through membranes. (7) Storing pathway intermediates or target products in subcellular compartments.(B) “Push‐and‐pull” strategy applied by Jung and Maeda (2024) to efficiently produce betacyanins from arogenate in Nicotiana benthamiana. In most plant species, arogenate dehydrogenase (TyrA) is feedback inhibited by l‐tyrosine. BvTyrAα from beet showing relaxed feedback inhibition by l‐tyrosine was used to “push” the supply of tyrosine and co‐expression of further genes (cytochrome P450 CYP76AD1, DODA, cDOPA5GT) were used to “pull” the l‐tyrosine supply for producing purple betacyanins. Pigmentation phenotypes were observed in transgenic tobacco (Nicotiana tabacum) plants expressing betacyanin biosynthetic pathway genes (CYP76AD1, BvDODA, cDOPA5GT) (Polturak et al., 2016). Left, wild‐type tobacco; right, transgenic tobacco. Bv, Beta vulgaris; cDOPA5GT, cyclo‐dopa 5‐O‐glucosyltransferase; DODA, DOPA 4,5‐dioxygenase; DOPA, 3,4‐dihydroxy‐l‐phenylalanine; TyrA, arogenate dehydrogenase
